sphinganine + (9Z)-octadecenoyl-CoA = N-(9Z-octadecenoyl)-sphinganine + CoA + H(+)
Rhea reaction RHEA:36575

Participants:
- sphinganine [sphinganine(1+)]: CHEBI:57817; formula C18H40NO2, charge 1; SMILES CCCCCCCCCCCCCCC[C@@H](O)[C@@H]([NH3+])CO
- (9Z)-octadecenoyl-CoA [oleoyl-CoA(4−)]: CHEBI:57387; formula C39H64N7O17P3S, charge -4; SMILES CCCCCCCC/C=C\CCCCCCCC(=O)SCCNC(=O)CCNC(=O)[C@H](O)C(C)(C)COP(=O)([O-])OP(=O)([O-])OC[C@H]1O[C@@H](n2cnc3c(N)ncnc32)[C@H](O)[C@@H]1OP(=O)([O-])[O-]
- N-(9Z-octadecenoyl)-sphinganine [N-[(9Z)-octadecenoyl]sphinganine]: CHEBI:74100; formula C36H71NO3, charge 0; SMILES CCCCCCCC/C=C\CCCCCCCC(=O)N[C@@H](CO)[C@H](O)CCCCCCCCCCCCCCC
- CoA [coenzyme A(4−)]: CHEBI:57287; formula C21H32N7O16P3S, charge -4; SMILES CC(C)(COP(=O)([O-])OP(=O)([O-])OC[C@H]1O[C@@H](n2cnc3c(N)ncnc32)[C@H](O)[C@@H]1OP(=O)([O-])[O-])[C@@H](O)C(=O)NCCC(=O)NCCS
- H(+) [hydron]: CHEBI:15378; formula H, charge 1; SMILES [H+]
Reaction SMILES (left to right): CCCCCCCCCCCCCCC[C@@H](O)[C@@H]([NH3+])CO.CCCCCCCC/C=C\CCCCCCCC(=O)SCCNC(=O)CCNC(=O)[C@H](O)C(C)(C)COP(=O)([O-])OP(=O)([O-])OC[C@H]1O[C@@H](N2C=NC3=C2N=CN=C3N)[C@H](O)[C@@H]1OP(=O)([O-])[O-]>>CCCCCCCC/C=C\CCCCCCCC(=O)N[C@@H](CO)[C@H](O)CCCCCCCCCCCCCCC.CC(C)(COP(=O)([O-])OP(=O)([O-])OC[C@H]1O[C@@H](N2C=NC3=C2N=CN=C3N)[C@H](O)[C@@H]1OP(=O)([O-])[O-])[C@@H](O)C(=O)NCCC(=O)NCCS.[H+]
Status: approved, chemically balanced.
Specific form of: sphinganine + a fatty acyl-CoA = an N-acylsphinganine + CoA + H(+) (RHEA:34735)

Enzymes curated in Swiss-Prot (5 proteins, 3 organisms):
- Homo sapiens (Human): CERS5, Ceramide synthase 5 (Q8N5B7; physiological direction left-to-right; by similarity); CERS2, Ceramide synthase 2 (Q96G23; physiological direction left-to-right; experimental; PMID:12869556)
- Mus musculus (Mouse): Cers2, Ceramide synthase 2 (Q924Z4; physiological direction left-to-right; by similarity); Cers5, Ceramide synthase 5 (Q9D6K9; physiological direction left-to-right; experimental; PMID:15823095)
- Bos taurus (Bovine): CERS2, Ceramide synthase 2 (Q3ZBF8; physiological direction left-to-right; by similarity)

Literature: PMID:12869556, PMID:15823095
